Organism: Saccharolobus islandicus (strain Y.G.57.14 / Yellowstone #1) (Sulfolobus islandicus)

Sub-pathway: 5-amino-1-(5-phospho-D-ribosyl)imidazole from N(2)-formyl-N(1)-(5-phospho-D-ribosyl)glycinamide
Step 1 of 2: Phosphoribosylformylglycinamidine synthase subunit PurL, gene purL (YG5714_1507), UniProt C3NEN0, EC 6.3.5.3
  N(2)-formyl-N(1)-(5-phospho-beta-D-ribosyl)glycinamide + L-glutamine + ATP + H2O = 2-formamido-N(1)-(5-O-phospho-beta-D-ribosyl)acetamidine + L-glutamate + ADP + phosphate + H(+) [RHEA:17129]
  Location: Cytoplasm
  Function: Part of the phosphoribosylformylglycinamidine synthase complex involved in the purines biosynthetic pathway. Catalyzes the ATP-dependent conversion of formylglycinamide ribonucleotide (FGAR) and glutamine to yield formylglycinamidine ribonucleotide (FGAM) and glutamate. The FGAM synthase complex is composed of three subunits. PurQ produces an ammonia molecule by converting glutamine to glutamate. PurL transfers the ammonia molecule to FGAR to form FGAM in an ATP-dependent manner. PurS interacts with PurQ and PurL and is thought to assist in the transfer of the ammonia molecule from PurQ to PurL.
  Evidence for the pathway: by sequence model

Pathway: IMP biosynthesis via de novo pathway (purine metabolism) in Saccharolobus islandicus (strain Y.G.57.14 / Yellowstone #1) (Sulfolobus islandicus).
